Organism: Homo sapiens

Regulation collected from pathway and interaction resources:
- PRKCD (Protein kinase C delta type) inhibits [this gene product] [PhosphoSite, SIGNOR, iPTMnet; PMID 19635817, 29121962]
- Signalling regulators without a cited paper, each acts on [this gene product]: PRKCA [PhosphoSite, iPTMnet]
- MITF (Microphthalmia-associated transcription factor) induces transcription of [this gene product] [ExTRI, GEREDB, NTNU.Curated, PAZAR, SIGNOR, TFactS, TRRUST, DoRothEA confidence A; PMID 14982938, 17085443, 18849347, 19067971, 1999537, 20530484]
- OTX2 (Homeobox protein OTX2) induces transcription of [this gene product] [ExTRI, NTNU.Curated, SIGNOR, TRRUST, DoRothEA confidence D; PMID 18849347, 20530484]
- AR (Androgen receptor) regulates transcription of [this gene product] [HTRIdb; PMID 20610535]
- CRX (Cone-rod homeobox protein) induces transcription of [this gene product] [ExTRI, SIGNOR, TRRUST, DoRothEA confidence D; PMID 18849347]
- E2F4 (Transcription factor E2F4) regulates transcription of [this gene product] [HTRIdb; PMID 17531812]
- OTX1 (Homeobox protein OTX1) induces transcription of [this gene product] [SIGNOR, TRRUST, DoRothEA confidence D; PMID 18849347]
- SOX10 (Transcription factor SOX-10) induces transcription of [this gene product] [ExTRI, NTNU.Curated; PMID 20530484]
- SOX8 (Transcription factor SOX-8) induces transcription of [this gene product] [NTNU.Curated; PMID 20530484]
- SOX9 (Transcription factor SOX-9) induces transcription of [this gene product] [ExTRI, GEREDB, NTNU.Curated, Pavlidis2021, SIGNOR, TRRUST, DoRothEA confidence D; PMID 20530484]
- TFE3 (Transcription factor E3) induces transcription of [this gene product] [ExTRI, NTNU.Curated; PMID 17085443]
- TFEB (Transcription factor EB) induces transcription of [this gene product] [ExTRI, NTNU.Curated; PMID 17085443]
- Phosphorylation at Ser298 by PRKCD [PhosphoSite]; PRKCA [PhosphoSite]
- Phosphorylation at Ser358 by PRKCD [PhosphoSite, SIGNOR; PMID 19635817]; PRKCA [PhosphoSite]
- Binding partners, no direction known: [this gene product] [HINT, Lit-BM-17; PMID 19372599, 35789156]

Intercellular roles and location: intracellular, ion channel, plasma membrane, transmembrane, transporter

Target: BEST1
Identifier: O76090
Protein name: Bestrophin-1